Pathway figure: Analysis of the region between styR and styA
Paper: Towards a Biocatalyst for (S)-Styrene Oxide Production: Characterization of the Styrene Degradation Pathway of Pseudomonas sp. Strain VLB120. Sven Panke, et al. Appl Environ Microbiol. 1998 Jun;64(6):2032-2043. PMC106275, F6

Caption: Analysis of the region between styR and styA. (A) Schematic representation of the region as it is present in pSTFull, which contains the complete 163 bp between the SacI site and the ATG codon of styA, including the vector-derived lacZp. Vector- and insert-derived sequences are indicated. Sequence length numbers refer to the two segments for which mRNA secondary structures were predicted. A putative LacZα fusion peptide is terminated by an insert-derived in-frame stop codon. Known (+1, for lacZa-mRNA) or assumed (lightly shaded arrow, for styA-mRNA) mRNA synthesis starts are indicated. The inverted repeats of the tod box are indicated by repetitive carets, while the larger repeats present in the sty system are indicated by open arrows. (B) Predicted mRNA secondary structures when either the region between the SacI site upstream of the 163-bp sequence and the HincII site downstream of the ATG of styA or the region between the NcoI and the HincII site is transcribed. Free energies for the entire structures are given. Relevant sequences are boxed. The tod box sequence is printed in boldface type, and the AUG codon of styA mRNA is, additionally, italicized. (C) Amino acid sequence comparison of the putative protein regions involved directly in DNA binding for StyR and TodT, with a postulated consensus sequence for the equivalent region of class 3 response regulators derived from the alignment of 19 proteins (see text). Boxed letters indicate identical residues between StyR and TodT; italicized letters indicate identical residues in all three sequences.
